# NsrR regulon

Organism: Neisseria meningitidis MC58
Source: RegPrecise 3
Regulator type: Transcription factor
Regulation mode: repressor
Size: 9 genes in 5 operons
Method: comparative genomics reconstruction; positions are relative to the first gene's start codon

Regulated operons:
- nosR1-nosD-nosF-nosL. Site: GATTCATATAATATCAATA at 2 (score 5.8). Genes: nosR1 (NMB0577): Nitrous oxide reductase maturation protein, NosR-like; nosD (NMB0578): Nitrous oxide reductase maturation protein NosD; nosF (NMB0579): Nitrous oxide reductase maturation protein NosF (ATPase); nosL (NMB0580): Nitrous oxide reductase maturation protein, outer-membrane lipoprotein NosL.
- nirK. Site: AGTTCATATTTTATGAATT at -115 (score 6). Genes: nirK (NMB1623): Copper-containing nitrite reductase (EC 1.7.2.1).
- narQ-narP. Site: AATTCATATTATCTGAATT at -148 (score 6.1). Genes: narQ (NMB1249): Nitrate/nitrite sensor protein (EC 2.7.3.-); narP (NMB1250): Nitrate/nitrite response regulator protein, LuxR family.
- norB. Site: CATTCATATTTTGTGAATT at -50 (score 5.9). Genes: norB (NMB1622): Nitric-oxide reductase (EC 1.7.99.7), quinol-dependent.
- dnrN. Site: GATTCTTAAAGTATGAATG at -59 (score 5.5). Genes: dnrN (NMB1365): Nitric oxide-dependent regulator DnrN or NorA.

Biological process: Nitrosative stress response
Effector: Nitric oxide
Regulator family: Rrf2
Regulator locus tag: NMB0437
Regulog: NsrR - Neisseriales
